mir153a (ZFIN:ZDB-MIRNAG-081203-27)
Organism: Danio rerio
Type: Gene Ontology causal activity model

Annotated activities:
- dre-mir-153a acts causally upstream of or within SNARE complex assembly [mutant phenotype: PMID 23451149]
- dre-mir-153a acts causally upstream of or within regulation of synaptic vesicle exocytosis [mutant phenotype: PMID 23451149]